beta-D-Galactosyl-1,4-N-acetyl-beta-D-glucosaminylglycopeptide
KEGG compound C04818

Reactions:
* UDP-alpha-D-galactose + N-Acetyl-beta-D-glucosaminyl-glycopeptide <=> UDP + beta-D-Galactosyl-1,4-N-acetyl-beta-D-glucosaminylglycopeptide (R04495, EC 2.4.1.38)
